DUS4 (SGD:S000004397)
Organism: Saccharomyces cerevisiae S288C
Type: Gene Ontology causal activity model

Annotated activities:
- DUS4 acts in tRNA modification [PMID 14970222]
- DUS4 has tRNA dihydrouridine synthase activity [PMID 14970222]
Other statements:
- DUS4 has no recorded location [GO_REF:0000015]